Distribution of the target proteins of Xiaochaihu decoction on the predicted pathways (The red nodes are potential target proteins of Xiaochaihu decoction, while the orange nodes are relevant targets in the pathway)
Network pharmacology reveals the multiple mechanisms of Xiaochaihu decoction in the treatment of non-alcoholic fatty liver disease. Qichao Hu, et al. BioData Min. 2020;13:11. PMC7450930, F7

Automatic matches of the figure's words to Homo sapiens gene names (unchecked): UNK, MMP2, CTNNB1, MMP1, GSK3B, CCL2, STAT3, INSR, AKT2
Automatic matches of the figure's words to Mus musculus gene names (unchecked): Unk, Mmp2, Ctnnb1, Il17ra, Gsk3b, Ccl2, Stat3, Hif1a, Insr, Akt2
